Autophagosome assembly via ATG2A lipid transfer (Human)
Organism: Homo sapiens
Type: Gene Ontology causal activity model
Curated with GO AI HUB. ATG2A transfers PE from the ER (supplied by the TMEM41B scramblase) to the phagophore, where ATG9A scrambles it; WDR45/WIPI4 positively regulates ATG2A, in autophagosome assembly.
Curated with GO AI HUB. Added: the TOM70-TOM40 (TOM complex) recruits ATG2A to the MAM as a protein-membrane adaptor (PMID:31412244).
Gene products: ATG2A, ATG9A, TMEM41B, TOMM40, TOMM70, WDR45

Activities in causal order:
1. phospholipid scramblase activity, enabled by TMEM41B [direct assay: PMID 33850023]
   1,2-diacyl-sn-glycero-3-phosphoethanolamine zwitterion (located in lumenal side of endoplasmic reticulum membrane) => 1,2-diacyl-sn-glycero-3-phosphoethanolamine zwitterion (located in cytoplasmic side of endoplasmic reticulum membrane) [PMID 33850023]
   occurs in: endoplasmic reticulum membrane [PMID 30093494]
   part of: autophagosome assembly [PMID 30093494]

2. phospholipid scramblase activity, enabled by ATG9A [direct assay: PMID 33106659, PMID 33850023]
   1,2-diacyl-sn-glycero-3-phosphoethanolamine zwitterion (located in phagophore) => 1,2-diacyl-sn-glycero-3-phosphoethanolamine zwitterion (located in phagophore assembly site) [PMID 33106659, PMID 33850023]
   occurs in: phagophore assembly site [PMID 22456507]
   part of: autophagosome assembly [PMID 33106659]

3. protein-membrane adaptor activity, enabled by WDR45 [direct assay: PMID 31271352]
   input: ATG2A [PMID 31271352]
   occurs in: phagophore assembly site [PMID 28561066]
   part of: autophagosome assembly [PMID 28561066]
   directly positively regulates (+) step 5 (ATG2A phosphatidylethanolamine transfer activity) [direct assay: PMID 31271352]

4. protein-membrane adaptor activity, enabled by mitochondrial outer membrane translocase complex (made of TOMM40, TOMM70) [direct assay: PMID 31412244]
   input: ATG2A [PMID 31412244]
   occurs in: mitochondria-associated endoplasmic reticulum membrane contact site [PMID 31412244]
   part of: protein localization to phagophore assembly site (part of autophagosome assembly) [PMID 31412244]
   directly positively regulates (+) step 5 (ATG2A phosphatidylethanolamine transfer activity) [mutant phenotype: PMID 31412244]

5. phosphatidylethanolamine transfer activity, enabled by ATG2A [direct assay: PMID 30952800, PMID 31271352]
   1,2-diacyl-sn-glycero-3-phosphoethanolamine zwitterion (located in cytoplasmic side of endoplasmic reticulum membrane) => 1,2-diacyl-sn-glycero-3-phosphoethanolamine zwitterion (located in phagophore) [PMID 30952800, PMID 31271352]
   occurs in: mitochondria-associated endoplasmic reticulum membrane contact site [PMID 31412244]
   part of: autophagosome assembly [PMID 30952800]